Reaction: acetylacetone + O2 = H(+) + acetate + methylglyoxal
Mass and charge balanced.
Compounds:
- acetylacetone (MNXM1364484; chebi:14750), C5H8O2, charge 0, SMILES CC(=O)CC(C)=O
- O2 (MNXM735438; chebi:15379), O2, charge 0, SMILES O=O
- H(+) (MNXM1; mnx:PROTON), H, charge 1, SMILES [H+]
- acetate (MNXM26; chebi:30089), C2H3O2, charge -1, SMILES CC(=O)[O-]
- methylglyoxal (MNXM310; chebi:17158), C3H4O2, charge 0, SMILES CC(=O)C=O

The same reaction in each source database:
- KEGG: Pentane-2,4-dione + Oxygen <=> Acetate + Methylglyoxal
- MetaCyc: acetylacetone + dioxygen => H+ + acetate + methylglyoxal
- Rhea: acetylacetone + O2 = methylglyoxal + acetate + H(+)

Names: acetylacetone:oxygen oxidoreductase; acetylacetone-cleaving enzyme
EC numbers: 1.13.11.50 (acetylacetone-cleaving enzyme)
Source identifiers: KEGG R07183, MetaCyc RXN-12017, Rhea 12877
MetaNetX MNXR195991
